Reaction: H+ + L-2,3-Dihydrodipicolinate + 3'-NADPH <-> 2,3,4,5-Tetrahydrodipicolinate + 3'-NADP+ (SABIO-RK)

Escherichia coli: 4-hydroxy-tetrahydrodipicolinate reductase (EC 1.17.1.8), dapB (P04036). Source: Expression, purification, and characterization of Escherichia coli dihydrodipicolinate reductase (PMID 7893644).
  H+ + 3'-NADPH + L-2,3-Dihydrodipicolinate => 3'-NADP+ + 2,3,4,5-Tetrahydrodipicolinate; recombinant; pH 7.8, 25 °C; Km(3'-NADPH) 8e-05 ± 3e-05 M